COG2 (Homo sapiens): relations recorded in Comparative Toxicogenomics Database
This database curates links between chemicals and genes. Its gene-to-gene pairs are inferred by rule, often only because both genes are linked to the same chemical, so the cited papers may not show a direct effect.

COG2 has its state changed by AQP7 [PMID 11972053, 32406909]; AQP9 [PMID 11972053, 19341753, 32406909]; AS3MT [PMID 28537708, 32406909]; CTSL [PMID 23968587, 32406909]; GSTO1 [PMID 16930657, 32406909]; PNP [PMID 12928150, 19248796, 32406909]; SLCO1B1 [PMID 16479312, 32406909].
COG2 is affected by (-)-epigallocatechin 3-gallate [PMID 22079256]; 2,4,6-tribromophenol [PMID 31675489]; 3,3',5,5'-tetrabromobisphenol A [PMID 31675489]; 4,4'-sulfonyldiphenol [PMID 34186270]; CGP 52608 [PMID 28238834]; Lactic Acid [PMID 30851411]; Resveratrol [PMID 23557933]; acrolein [PMID 32699268]; all-trans-retinoic acid [PMID 33167477]; alpha-pinene [PMID 32699268]; antimycin A [PMID 33512557]; aristolochic acid A [PMID 33212167]; arsenite(3-) [PMID 32406909]; atrazine [PMID 22378314]; bisphenol A [PMID 31601247]; cadmium atom [PMID 35301059]; copper(II) sulfate [PMID 19549813]; dicrotophos [PMID 28302478]; fulvestrant [PMID 31601247]; ivermectin [PMID 32959892]; lead(0) [PMID 19921347]; nickel atom [PMID 23195993]; ozone [PMID 32699268, 35430440]; potassium chromate [PMID 22079256]; sodium arsenite [PMID 30528433].
COG2 is affected by sunitinib [PMID 31533062]; urethane [PMID 28818685]; valproic acid [PMID 29154799]; volatile organic compound [PMID 32699268].
COG2 is in a complex with G3BP1; RORA.